Organism: Clostridium bolteae ATCC BAA-613
Source: RegPrecise 3
Regulator type: RNA regulatory element
Size: 5 genes in 2 operons
Method: comparative genomics reconstruction; positions are relative to the first gene's start codon

Regulated operons:
Operon ribD-ribE-ribBA-ribH
  Element: AATATCTTCAGGGCA... at -688 (score 117.1)
  ribD (CLOBOL_02805): Diaminohydroxyphosphoribosylaminopyrimidine deaminase (EC 3.5.4.26) / 5-amino-6-(5-phosphoribosylamino)uracil reductase (EC 1.1.1.193)
  ribE (CLOBOL_02806): Riboflavin synthase alpha chain (EC 2.5.1.9)
  ribBA (CLOBOL_02807): 3,4-dihydroxy-2-butanone 4-phosphate synthase / GTP cyclohydrolase II (EC 3.5.4.25)
  ribH (CLOBOL_02808): 6,7-dimethyl-8-ribityllumazine synthase (EC 2.5.1.9)
Operon ribU
  Element: TAAAGTTCTTCGGGG... at -352 (score 114.4)
  ribU (CLOBOL_02256): Substrate-specific component RibU of riboflavin ECF transporter

Regulon: FMN regulon
Biological process: Riboflavin biosynthesis
Effector: Flavin mononucleotide
Regulator family: RF00050
Regulog: FMN - Clostridia-3
